Pathway figure: Fc-mediated functions of anti-TfR1 antibodies
Paper: Antibodies Targeting the Transferrin Receptor 1 (TfR1) as Direct Anti-cancer Agents. Pierre V. Candelaria, et al. Front Immunol. 2021;12:607692. PMC8010148, Figure 3
Candidate Homo sapiens genes, from OCR of the figure and alias matching: TFRC, C1QB, C1R, C1QA, C1QC, C1S, TLR1, TF

Caption: Fc-mediated functions of anti-TfR1 antibodies. The simultaneous binding of an antibody, such as IgG1, to TfR1 on the surface of the cancer cell and the FcγRs on the surface of effector cells through the Fc region may induce cell death through ADCC and/or ADCP. This interaction may also potentially sequester TfR1 on the surface of the cell, inhibiting its internalization. Antibodies bound to apoptotic cells or apoptotic bodies are also expected to trigger phagocytosis. Additionally, binding of the antibody to the antigen on the surface of the cancer and to C1q, the first component of the classical complement pathway, through the antibody Fc region may also lead to cell lysis through CDC.
